Reduction, 17beta-estradiol synthesis by ovarian granulosa cells leads to Decrease of egg production and cummulative fecundity
Key event relationship 3624, AOP-Wiki
Upstream event: Reduction, 17beta-estradiol synthesis by ovarian granulosa cells
Downstream event: Decrease of egg production and cummulative fecundity

Part of:
- Emerging OPFRS reproductive outcome pathway (AOP 595)